Relations of Homo sapiens NAT16 in Comparative Toxicogenomics Database, through Pathway Commons

NAT16 is affected by Lasiocarpine [PMID 32234424]; N(alpha)-methyl-L-tryptophan [PMID 31054353]; O-methyleugenol [PMID 32234424]; Resveratrol [PMID 23557933]; aflatoxin B1 [PMID 30157460]; benzo[a]pyrene [PMID 27901495, 32234424]; butanal [PMID 26079696]; ethylparaben [PMID 37690743]; fonofos [PMID 22847954]; niclosamide [PMID 36318118]; parathion [PMID 22847954]; pentanal [PMID 26079696]; sodium arsenite [PMID 29301061, 29319823]; temozolomide [PMID 31758290]; terbufos [PMID 22847954]; troglitazone [PMID 25572481].